flavone
Danio rerio, Comparative Toxicogenomics Database, MeSH C043562

Flavone results in increased expression of mRNA:
- cyp1a (PMID 27492224)

Effects on cell and tissue processes:
- flavone affects chemosensory behavior (PMID 29499247)
- flavone results in decreased embryonic morphogenesis, in Embryo, Nonmammalian (PMID 27492224)
- flavone affects positive regulation of locomotion involved in locomotory behavior (PMID 29499247)
